JNK cascade ( Toll-like receptor signaling pathway (through JNK cascade) )

Organism: Homo sapiens
Source: INOH (Pathway Commons 12) P119; GO: JNK cascade (GO:0007254)

PMID: 12620219, 14665666

Steps in order:

Step 1. Phosphorylation reaction
MKK → MKK_p {phosphorylated}
Compartment: cytosol
Enzyme or catalyst: TAK1_p_act {phosphorylated}
Where:
  MKK: any of MAP2K5, MAP2K4, MAP2K7, MAP2K1, MAP2K6, MAP2K3, MAP2K2
  MKK_p: any of MAP2K5, MAP2K4, MAP2K7, MAP2K1, MAP2K6, MAP2K3, MAP2K2
  TAK1_p_act: family of Homo sapiens MAP3K7; Caenorhabditis elegans mom-4
PMID: 12217523, 12620219, 14665666
Next: step 2

Step 2. Phosphorylation reaction
JNK → JNK_p {phosphorylated}
Compartment: cytosol
Enzyme or catalyst: MKK_p {phosphorylated}, obsolete activation of JUN kinase activity
Where:
  JNK: any of MAPK8, MAPK9, MAPK10
  JNK_p: any of MAPK8, MAPK9, MAPK10
PMID: 12217523, 11460167, 12620219, 14665666
Next: step 3

Step 3. Translocation
JNK_p {phosphorylated} [cytosol] → JNK_p {phosphorylated} [nucleus]
Regulated by: nuclear pore complex [nuclear membrane]
PMID: 12620219, 14665666
Next: step 4

Step 4. Phosphorylation reaction
c-JUN → c-JUN_p {phosphorylated at 73, phosphorylated at 63}
Compartment: nucleus
Enzyme or catalyst: JNK_p {phosphorylated}, JUN phosphorylation
Where:
  c-JUN: any of JUN
  c-JUN_p: any of JUN
PMID: 11460167, 12620219, 14665666

Genes (12): JUN, MAP2K1, MAP2K2, MAP2K3, MAP2K4, MAP2K5, MAP2K6, MAP2K7, MAP3K7, MAPK10, MAPK8, MAPK9
Caenorhabditis elegans genes: mom-4